Retrograde signalling and cellular adaptations
Mitochondrial Retrograde Signalling and Metabolic Alterations in the Tumour Microenvironment. Dongki Yang, et al. Cells. 2019 Mar;8(3):275. PMC6468901, Figure 1

Retrograde signalling and cellular adaptations. (A). In yeast, Rtg dependent signalling is the first found major pathway through which mitochondria communicates with nucleus. Rtg1p and Rtg3p are basic helix-loop-helix/leucine zipper (bHLH/LeuZip) transcription factors and nuclear translocation of Rtg1/3p is dependent on partial dephosphorylation of Rtg3p. Rtg2 promotes the dephosphorylation of Rtg3p and its nuclear translocation []. Osmotic stress activates Hog1 SAPK. Hog1 SAPK binds to the Rtg1/3p transcription factor and allows its translocation to the nucleus []. (B). Mitochondrial dysfunction, such as mitochondrial DNA (mtDNA) depletion or OXPHOS inhibition, triggers mitochondrial retrograde signalling in mammalian cells. For example, mitochondrial stress can activate a Ca2+-dependent retrograde signalling that is comprised of two branches: one mediated by calcineurin for the nuclear translocation of NF-κB or CREB or NFAT and the other directly dependent on activation of Ca2+-dependent protein kinases, such as PKC, JNK, MAPK and CAMKIV. Horizontal transfer of healthy mitochondria from stromal cells in the TME can restore mitochondrial functions and is suggested to participate in the retrograde signalling. Emerging evidences show that ROS stimulates horizontal transfer of mitochondria [,].

Candidate Homo sapiens genes, from OCR of the figure and alias matching: NFKB1, PRKD3, NFATC3, NFATC4, PRKCD, CREB3, CREB1, ATF2, PPP3R2, CREB3L4, ATF1, CREB3L2, CREM, NFATC1, NFATC2, MAPK9, PPP3R1, MAPK10, MAPK1, MAPK3, MAPK8, MAPK14, MAPK11, MAPK13, MAPK12, NFAT5, PRKCZ, PPP3CC, PRKCE, PRKCG, PRKCA, PRKCB, PRKCQ, CREB3L1, PRKCH, PRKCI, CREB3L3, CREB5, PPP3CB, ATP5IF1, PPP3CA
